MNXR203049: reaction in the MetaNetX namespace

Reaction: NADH + H(+) + (E)-ferulate = dihydroferulate + NAD(+)
Mass and charge balanced.

The same reaction in each source database:
- Rhea 79511: dihydroferulate + NAD(+) = (E)-ferulate + NADH + H(+)
